Organism: Escherichia coli O127:H6 (strain E2348/69 / EPEC)

Member: Altronate oxidoreductase, gene uxaB (E2348C_1642), UniProt B7URP8, EC 1.1.1.58
  D-altronate + NAD(+) = keto-D-tagaturonate + NADH + H(+) [RHEA:17813]
  Evidence for the pathway: by sequence model
Member: Uronate isomerase, gene uxaC (E2348C_3385), UniProt B7UIZ9, EC 5.3.1.12
  D-glucuronate = D-fructuronate [RHEA:13049]
  aldehydo-D-galacturonate = keto-D-tagaturonate [RHEA:27702]
  Evidence for the pathway: by sequence model
Member: Mannonate dehydratase, gene uxuA (E2348C_4628), UniProt B7UQW0, EC 4.2.1.8
  D-mannonate = 2-dehydro-3-deoxy-D-gluconate + H2O [RHEA:20097]
  Cofactors: Fe(2+), Mn(2+)
  Function: Catalyzes the dehydration of D-mannonate.
  Evidence for the pathway: by sequence model

Pathway: pentose and glucuronate interconversion (carbohydrate metabolism) in Escherichia coli O127:H6 (strain E2348/69 / EPEC).
